Organism: Homo sapiens

Complexes listed under this subunit:
- [this subunit] x2 [PDB; PDB:7fj2, PDB:3g73]

Subunit: FOXM1